A glycan

Properties:
- Mass: 2880.6
- Composition: (Gal)3 (GlcNAc)5 (Man)3 (Neu5Ac)3

This glycan is (Gal)3 (GlcNAc)5 (Man)3 (Neu5Ac)3.
KEGG glycan G00394
